Organism: Homo sapiens

Regulation collected from pathway and interaction resources:
HIF1A (Hypoxia-inducible factor 1-alpha) induces transcription of [this gene product] [TransmiR; PMID 17194750, 18316553, 20308562, 21555452, 22977270, 23712003, 24517586, 24767210, 25129238, 27783707]
EPAS1 (Endothelial PAS domain-containing protein 1) induces transcription of [this gene product] [TransmiR; PMID 24517586, 24951777]
NFKB1 (Nuclear factor NF-kappa-B p105 subunit) induces transcription of [this gene product] [TransmiR; PMID 25341039, 25833255]
ELK1 (ETS domain-containing protein Elk-1) induces transcription of [this gene product] [TransmiR; PMID 25341039]
TP53 (Cellular tumor antigen p53) represses transcription of [this gene product] [TransmiR; PMID 26886852]
VHL (von Hippel-Lindau disease tumor suppressor) induces transcription of [this gene product] [TransmiR; PMID 18316553]

Target: hsa-miR-210-3p
Identifier: MIMAT0000267